L-leucine biosynthesis in Cellvibrio japonicus (strain Ueda107) (Pseudomonas fluorescens subsp. cellulosa)

Class: Amino-acid biosynthesis

Sub-pathway: L-leucine from 3-methyl-2-oxobutanoate
Step 2 of 4: 3-isopropylmalate dehydratase large subunit, gene leuC (CJA_1744), UniProt B3PFN2, EC 4.2.1.33
  (2R,3S)-3-isopropylmalate = (2S)-2-isopropylmalate [RHEA:32287]
  Cofactors: [4Fe-4S] cluster
  Function: Catalyzes the isomerization between 2-isopropylmalate and 3-isopropylmalate, via the formation of 2-isopropylmaleate.
  Evidence for the pathway: by sequence model
Step 2 of 4: 3-isopropylmalate dehydratase small subunit, gene leuD (CJA_1745), UniProt B3PFN3, EC 4.2.1.33
  (2R,3S)-3-isopropylmalate = (2S)-2-isopropylmalate [RHEA:32287]
  Function: Catalyzes the isomerization between 2-isopropylmalate and 3-isopropylmalate, via the formation of 2-isopropylmaleate.
  Evidence for the pathway: by sequence model
